A biochemical reaction

Equation:
Sedoheptulose 1,7-bisphosphate + H2O <=> Sedoheptulose 7-phosphate + Orthophosphate

Compounds:
- H2O (C00001, H2O)
- Orthophosphate (C00009, H3PO4)
- Sedoheptulose 1,7-bisphosphate (C00447, C7H16O13P2)
- Sedoheptulose 7-phosphate (C05382, C7H15O10P)

Substrate-product pairs:
- Sedoheptulose 1,7-bisphosphate / Sedoheptulose 7-phosphate (RC00017)

Pathways:
- Carbon fixation by Calvin cycle (map00710)
- Metabolic pathways (map01100)
- Microbial metabolism in diverse environments (map01120)
- Carbon metabolism (map01200)

Modules:
- Reductive pentose phosphate cycle (Calvin cycle) (M00165)

The reaction described above: sedoheptulose 1,7-bisphosphate 1-phosphohydrolase
KEGG reaction R01845

Enzymes:
- fructose-bisphosphatase (EC 3.1.3.11)
- sedoheptulose-bisphosphatase (EC 3.1.3.37)

Orthologs:
- fructose-1,6-bisphosphatase I / sedoheptulose-1,7-bisphosphatase (fbp-SEBP, K01086)
- sedoheptulose-bisphosphatase (K01100): Arabidopsis SBPASE
- fructose-1,6-bisphosphatase II / sedoheptulose-1,7-bisphosphatase (glpX-SEBP, K11532)

Cross-references:
- RHEA: 17464
